Guaifenesin (JP19/USP/INN)
KEGG drug D00337
Also called: Hustosil (TN); Robitussin (TN)

Properties:
Formula: C10H14O4
Exact mass: 198.0892
Mol weight: 198.22

Efficacy:
Antitussive, Expectorant

Classification:
Anatomical Therapeutic Chemical (ATC) classification > R RESPIRATORY SYSTEM > R05 COUGH AND COLD PREPARATIONS > R05C EXPECTORANTS, EXCL. COMBINATIONS WITH COUGH SUPPRESSANTS > R05CA Expectorants > R05CA03 Guaifenesin
USP drug classification > Respiratory Tract/Pulmonary Agents > Cold-Cough > Guaifenesin
Classification of Japanese OTC drugs > Agents for respiratory organs > 26 Antitussives and expectorants
Risk category of Japanese OTC drugs > Third-class OTC drugs > Inorganic and organic chemicals > Guaifenesin
Drugs listed in the Japanese Pharmacopoeia > Chemicals
Rx-to-OTC switch list in the USA [br08315.html]

Comment:
ATC code: R05CA03
Product: D00337<US>

Cross-references:
CAS: 93-14-1
PubChem: 7847403
ChEBI: 5551
LigandBox: D00337
J-GLOBAL: J3.936E
